Organism: Acinetobacter baumannii (strain ATCC 17978 / DSM 105126 / CIP 53.77 / LMG 1025 / NCDC KC755 / 5377)

Sub-pathway: O-succinyl-L-homoserine from L-homoserine
Step 1 of 1: Homoserine O-succinyltransferase, gene metXS (A1S_0471), UniProt A3M1Y2, EC 2.3.1.46
  L-homoserine + succinyl-CoA = O-succinyl-L-homoserine + CoA [RHEA:22008]
  Location: Cytoplasm
  Evidence for the pathway: by sequence model

Pathway: L-methionine biosynthesis via de novo pathway (amino-acid biosynthesis) in Acinetobacter baumannii (strain ATCC 17978 / DSM 105126 / CIP 53.77 / LMG 1025 / NCDC KC755 / 5377).
